beta-D-mannosyldiacetylchitobiosyldiphosphodolichol (Homo sapiens): relations recorded in Recon X
Pathway Commons derived these pairs by rule from the database's reactions. Any PMIDs belong to those reactions, and may not test the pair.

beta-D-mannosyldiacetylchitobiosyldiphosphodolichol is produced from GDP-alpha-D-mannose(2-) [PMID 10704531, 14709599, 14973778, 14973782]; N,N'-diacetylchitobiosyldiphosphodolichol.
beta-D-mannosyldiacetylchitobiosyldiphosphodolichol is used to produce alpha-D-mannosyl-beta-D-mannosyldiacetylchitobiosyldiphosphodolichol.
beta-D-mannosyldiacetylchitobiosyldiphosphodolichol reacts with GDP-alpha-D-mannose(2-) [PMID 12684507].